D-ornithine 4,5-aminomutase subunit beta
KEGG ortholog K17898
Symbol: oraE
EC: 5.4.3.5

[Reactions catalysed]
  D-Ornithine <=> (2R,4S)-2,4-Diaminopentanoate (R02461)

[Pathways]
  D-Amino acid metabolism (map00470)
  Metabolic pathways (map01100)

[Functional classification]
  Enzymes > 5. Isomerases > 5.4  Intramolecular transferases > 5.4.3  Transferring amino groups > 5.4.3.5  D-ornithine 4,5-aminomutase

[Cross-references]
  GO: 0047831

[References]
  Wolthers KR et al. Large-scale domain dynamics and adenosylcobalamin reorientation orchestrate radical catalysis in ornithine 4,5-aminomutase. J Biol Chem 285:13942-50 (2010) doi:10.1074/jbc.M109.068908
